dinitrophenyl-human serum albumin conjugate
Homo sapiens, Comparative Toxicogenomics Database, MeSH C058064

Interactions in context:
- [Quercetin co-treated with dinitrophenyl-human serum albumin conjugate] affects the secretion of CCL2 protein (PMID 31672514)
- [Quercetin co-treated with dinitrophenyl-human serum albumin conjugate] affects the secretion of CXCL8 protein (PMID 31672514)
- [Quercetin co-treated with dinitrophenyl-human serum albumin conjugate] affects the secretion of HEXB protein (PMID 31672514)
- [Quercetin co-treated with dinitrophenyl-human serum albumin conjugate] affects the secretion of IL13 protein (PMID 31672514)
- [Quercetin co-treated with dinitrophenyl-human serum albumin conjugate] results in decreased phosphorylation of ITPR1 protein (PMID 31672514)
- [Quercetin co-treated with dinitrophenyl-human serum albumin conjugate] results in decreased phosphorylation of LYN protein (PMID 31672514)
- [Quercetin co-treated with dinitrophenyl-human serum albumin conjugate] results in decreased phosphorylation of MAPK1 protein (PMID 31672514)
- [Quercetin co-treated with dinitrophenyl-human serum albumin conjugate] results in decreased phosphorylation of MAPK3 protein (PMID 31672514)
- [Quercetin co-treated with dinitrophenyl-human serum albumin conjugate] results in decreased phosphorylation of PLCG1 protein (PMID 31672514)
- [Quercetin co-treated with dinitrophenyl-human serum albumin conjugate] results in decreased expression of RELA protein (PMID 31672514)
- [Quercetin co-treated with dinitrophenyl-human serum albumin conjugate] affects the secretion of TNF protein (PMID 31672514)

Effects on cell and tissue processes:
- dinitrophenyl-human serum albumin conjugate results in increased calcium ion import, in Mast Cells, Cell Line (PMID 31672514)
- Quercetin inhibits the reaction [dinitrophenyl-human serum albumin conjugate results in increased calcium ion import], in Mast Cells, Cell Line (PMID 31672514)
- [Quercetin co-treated with dinitrophenyl-human serum albumin conjugate] affects histamine secretion by mast cell, in Mast Cells, Cell Line (PMID 31672514)
